MNXR135079: beta-D-Fructan fructohydrolase

Reaction: D-fructose (MNXM1363862) = H2O (WATER)
Not balanced or not checked.
Compounds:
- D-fructose (MNXM1363862; chebi:37721), C6H12O6, charge 0, SMILES OC[C@H]1OC(O)(CO)[C@@H](O)[C@@H]1O
- H2O (WATER; mnx:WATER), H2O, charge 0, SMILES [H]O[H]
EC numbers: 3.2.1.154 (fructan beta-(2,6)-fructosidase); 3.2.1.26 (beta-fructofuranosidase); 3.2.1.80 (fructan beta-fructosidase)

The same reaction in each source database:
- ModelSEED rxn05906 (beta-D-Fructan fructohydrolase): H2O = D-Fructose
- ModelSEED rxn17933 (fructan beta-(2,6)-fructosidase; (2->6)-beta-D-fructan fructohydrolase; 3.2.1.154-RXN.c; 6-FEH; beta-(2,6)-D-fructan fructohydrolase; beta-(2-6)-fructan exohydrolase; levanase): H2O = C10906
